MNXR206459: reaction in the MetaNetX namespace

Reaction: 2 D-glucuronate (MNXM1105765) + pitavastatin (MNXM160293) = pitavastatin-glucuronide (MNXM1583020) + 2 H2O (WATER)
Not balanced or not checked.

The same reaction in each source database:
- VMH PTVSTGLUC_GLCAASE: 2 Water + pitavastatin-glucuronide => 2 h + 2 D-glucuronate + pitavastatin
- VMH PTVSTGLUC_GLCAASEe: 2 Water + pitavastatin-glucuronide => 2 D-glucuronate + 2 h + pitavastatin
- VMH PTVSTGLUC_GLCAASEepp: 2 Water + pitavastatin-glucuronide => 2 D-glucuronate + 2 h + pitavastatin
